MNXR157985: GalMr 2

Reaction: alpha-D-glucose = D-glucose
Mass and charge balanced.
Compounds:
- alpha-D-glucose (MNXM1105027; chebi:17925), C6H12O6, charge 0, SMILES OC[C@H]1O[C@H](O)[C@H](O)[C@@H](O)[C@@H]1O
- D-glucose (MNXM1364061; chebi:4167), C6H12O6, charge 0, SMILES OC[C@H]1OC(O)[C@H](O)[C@@H](O)[C@@H]1O

The same reaction in each source database:
- BiGG GalMr_2 (GalMr 2): D-Glucose = Alpha D-glucose
